PdxW regulon
Delftia acidovorans SPH-1, RegPrecise 3

Biological process: Pyridoxine/pyridoxal homeostasis
Effector: Pyridoxal-5-phosphate
Regulator family: GntR/MocR
Regulator locus tag: Daci_2817
Regulog: PdxW - Comamonadaceae
Regulator type: Transcription factor
Size: 1 genes in 1 operons
Method: comparative genomics reconstruction; positions are relative to the first gene's start codon

Regulated operons:
Operon PF00583
  Site: CGTGGCACCAT-(13)-TATGGCGCTTT-(2)-ATGATGCCACG at -94 (score 14.4)
  PF00583 (Daci_2818): GCN5-related N-acetyltransferase (GNAT) domain
